Relations of Homo sapiens ERBB3 in PhosphoSitePlus, through Pathway Commons

ERBB3 has its phosphorylation controlled by ROR1 [PMID 18180459, 20190765, 20736484, 21437283, 23882028, 24919575 and 1 more].